alpha-Hexachlorocyclohexane
KEGG compound C15214
Also called: alpha-HCH; 1alpha,2alpha,3beta,4alpha,5beta,6beta-Hexachlorocyclohexane; alpha-Lindane

Properties:
Formula: C6H6Cl6
Exact mass: 287.8601
Mol weight: 290.8298

Classification:
Endocrine disrupting compounds > Pesticides and herbicides > Organochlorine pesticides

Cross-references:
CAS: 319-84-6
PubChem: 17396211
ChEBI: 39096
NIKKAJI: J237.199E
